MNXR135024: Reduced ferredoxin:dinitrogen oxidoreductase (ATP-hydrolysing)

Reaction: 2 ATP + 2 H2O = 2 ADP + e(-) + 2 phosphate
Not balanced or not checked.
EC numbers: 1.18.6.1 (nitrogenase)

The same reaction in each source database:
- ModelSEED rxn05758 (Reduced ferredoxin:dinitrogen oxidoreductase (ATP-hydrolysing)): 16 H2O + 16 ATP = 16 ADP + 16 Phosphate + 16 H+ + 8 e-
